hsa-miR-18a-5p
Homo sapiens, DIANA-TarBase

Experimentally supported targets (171):
ABHD13, ACTB, ADAM9, ADD1, ALDOA, APH1B, ARF6, ASB1, ASCC3, ATF1, ATF7IP, ATP2A3, ATP2B1, ATXN10, ATXN7, B4GALT1, BICD2, BLTP1, BOD1L1, BROX, CARM1, CCND2, CCNL2, CD164, CDCA4,
CDKN1A, CELF1, CEP44, CLIP3, CNOT11, COPB1, COX7B, DAPK1, DAZAP2, DCAF7, DCAKD, DCLRE1B, DENND4A, DICER1, DMXL1, DNAL1, EFTUD2, EIF2AK2, ENPP1, ENPP2, EPDR1, FAM114A1, FBN2, FNIP2, FUBP1,
GALNT1, GPSM1, GRPEL1, GSPT1, GUCY1A1, HCFC2, HIPK2, HIVEP1, HLA-DQA1, HSPH1, IDS, IKZF5, IMMT, KIF20A, KPNA3, LARP4B, LIF, LMNA, LMNB2, LRRC8D, LY75, LYN, MAMLD1, MAP3K2, MAP3K9,
MAP4K4, MAPK1IP1L, MARF1, MCM2, MGAT4B, MYL9, NDST1, NDUFV3, NEDD4, NIPBL, NR3C1, NSUN7, NT5DC2, NUP160, NUP214, OPA1, ORAI3, OTUD4, PABPC1, PAFAH1B1, PANK3, PATJ, PBRM1, PCDHA9, PDIK1L,
PDS5B, PFKP, PHC2, PHC3, PHF19, PLEKHG2, PLXNA1, PNRC1, PPP1CB, PPP1R15B, PRDX3, PRKCD, PRRX1, PSG4, PSME3IP1, RALGAPA2, RBM38, RBPJ, RMND5A, RNF157, RNF213, RNF38, RPL17, SECISBP2L, SEMA7A,
SERTAD3, SHISA5, SLC20A2, SMC6, SNX1, SNX13, SREBF1, SRGAP1, SRGN, SRP14, SSH1, STARD3, STARD7, STK4, STX12, SURF4, SYT16, TAPBP, TENT2, TIMM17A, TIPARP, TMEM87B, TNFAIP3, TRIM22, TTF2,
TUT1, UBAP1, UBE2R2, UVSSA, VASP, VGLL4, YOD1, YTHDF1, YTHDF3, YY1, ZC3H18, ZCCHC3, ZFP36L1, ZFP69, ZNF217, ZNF493, ZNF519, ZNF703, ZNF91, ZNFX1, ZSWIM6
